Reaction: nicotinamide (MNXM216) + ADP-alpha-D-ribose 1'',2''-cyclic phosphate (MNXM6154) + a polycistronic tRNA precursor (MNXM8462) = 2-phospho-ligated-tRNA (MNXM730778) + NAD(+) (MNXM8)
Mass and charge balanced.
Compounds:
- nicotinamide (MNXM216; chebi:17154), C6H6N2O, charge 0, SMILES NC(=O)C1=CC=CN=C1
- ADP-alpha-D-ribose 1'',2''-cyclic phosphate (MNXM6154; chebi:76596), C15H19N5O16P3, charge -3, SMILES NC1=NC=NC2=C1N=CN2[C@@H]1O[C@H](COP(=O)([O-])OP(=O)([O-])OC[C@H]2O[C@@H]3OP(=O)([O-])O[C@@H]3[C@@H]2O)[C@@H](O)[C@H]1O
- a polycistronic tRNA precursor (MNXM8462; metacycM:CPD0-2350), C10H14O16P3*4, charge -3, SMILES [*]OP(=O)([O-])OC[C@H]1O[C@@H]([*])[C@H](O)[C@@H]1OP(=O)([O-])OC[C@H]1O[C@@H]([*])[C@H](O)[C@@H]1OP(=O)([O-])O[*]
- 2-phospho-ligated-tRNA (MNXM730778; seedM:cpd21917), C10H13O19P4*4, charge -5, SMILES [*]OP(=O)([O-])OC[C@H]1O[C@@H]([*])[C@H](OP(=O)([O-])[O-])[C@@H]1OP(=O)([O-])OC[C@H]1O[C@@H]([*])[C@H](O)[C@@H]1OP(=O)([O-])O[*]
- NAD(+) (MNXM8; chebi:57540), C21H26N7O14P2, charge -1, SMILES NC(=O)C1=CC=C[N+]([C@@H]2O[C@H](COP(=O)([O-])OP(=O)([O-])OC[C@H]3O[C@@H](N4C=NC5=C4N=CN=C5N)[C@H](O)[C@@H]3O)[C@@H](O)[C@H]2O)=C1

The same reaction in each source database:
- ModelSEED: NAD + 2-phospho-ligated-tRNA = Nicotinamide + ADP-ribose 1'',2''-phosphate + CPD0-2350

Names: 2'-phosphotransferase
EC numbers: 2.7.1.160 (2'-phosphotransferase)
Source identifiers: ModelSEED rxn45091
MetaNetX MNXR186100
